A logical model

- LIME1: level 1 if CD4 = 1; otherwise 0
   inputs: CD4 (activates)
- PTPN6: level 1 if i_CD5 = 0 and PDCD1 = 0 and BTLA = 1 and LCK_activity = 1 or i_CD5 = 0 and PDCD1 = 1 and LCK_activity = 1 or i_CD5 = 1 and LCK_activity = 1; otherwise 0
   inputs: i_CD5 (activates), PDCD1 (activates), BTLA (activates), LCK_activity (activates)
- PTPN22: level 1 if CSK = 1 and LIME1 = 0; otherwise 0
   inputs: CSK (activates), LIME1 (inhibits)
- PTPRC: level 1 if TCRalphabeta = 0; otherwise 0
   inputs: TCRalphabeta (inhibits)
- PTPN11: level 1 if CTLA4 = 0 and PDCD1 = 0 and BTLA = 1 or CTLA4 = 0 and PDCD1 = 1 or CTLA4 = 1; otherwise 0
   inputs: CTLA4 (activates), PDCD1 (activates), BTLA (activates)
- PP2A: level 1 if CD28 = 0 or CD28 = 1 and CTLA4 = 1; otherwise 0
   inputs: CD28 (inhibits), CTLA4 (activates)
- CBL: level 1 if i_CD5 = 1 and FYN = 1 and GRB2 = 1; otherwise 0
   inputs: i_CD5 (activates), FYN (activates), GRB2 (activates)
- CBLB: level 1 if CD28 = 0 or CD28 = 1 and i_CD5 = 1; otherwise 0
   inputs: CD28 (inhibits), i_CD5 (activates)
- INPP5D: otherwise 0
- FYN: level 1 if LCK_activity = 1; otherwise 0
   inputs: LCK_activity (activates)
- ZAP70: level 1 if pTCR = 1 and LCK_activity = 1 and PTPN6 = 0 and PTPN22 = 0 and PTPN11 = 0 and PP2A = 0 and CBL = 0 and INPP5D = 0; otherwise 0
   inputs: pTCR (activates), LCK_activity (activates), PTPN6 (inhibits), PTPN22 (inhibits), PTPN11 (inhibits), PP2A (inhibits), CBL (inhibits), INPP5D (inhibits)
- LAT: level 1 if f_PTPRJ = 0 and LCK_activity = 0 and PTPN11 = 0 and CBL = 0 and ZAP70 = 0 and ITK = 1 or f_PTPRJ = 0 and LCK_activity = 0 and PTPN11 = 0 and CBL = 0 and ZAP70 = 1 or f_PTPRJ = 0 and LCK_activity = 1 and PTPN11 = 0 and CBL = 0; otherwise 0
   inputs: f_PTPRJ (inhibits), LCK_activity (activates), PTPN11 (inhibits), CBL (inhibits), ZAP70 (activates), ITK (activates)
- GRB2: level 1 if CD28 = 0 and LAT = 1 or CD28 = 1; otherwise 0
   inputs: CD28 (activates), LAT (activates)
- SOS: level 1 if GRB2 = 1; otherwise 0
   inputs: GRB2 (activates)
- GAB2: level 1 if ZAP70 = 1 and GRB2 = 0 and GRAP2 = 1 or ZAP70 = 1 and GRB2 = 1; otherwise 0
   inputs: ZAP70 (activates), GRB2 (activates), GRAP2 (activates)
- GRAP2: level 1 if CD28 = 0 and LAT = 1 and GRAP2 = 1 and PLCG1_binding = 1 or CD28 = 1; otherwise 0
   inputs: CD28 (activates), LAT (activates), GRAP2 (activates), PLCG1_binding (activates)
- GRAP: level 1 if LAT = 1; otherwise 0
   inputs: LAT (activates)
- LCP2: level 1 if CD6 = 0 and ZAP70 = 1 and GRAP2 = 0 and PLCG1_binding = 1 or CD6 = 0 and ZAP70 = 1 and GRAP2 = 1 or CD6 = 1 and ZAP70 = 1; otherwise 0
   inputs: CD6 (activates), ZAP70 (activates), GRAP2 (activates), PLCG1_binding (activates)
- ITK: level 1 if CD28 = 0 and LCK_activity = 1 and LCP2 = 1 and PIP3 = 1 or CD28 = 1 and LCK_activity = 1 and PIP3 = 1; otherwise 0
   inputs: CD28 (activates), LCK_activity (activates), LCP2 (activates), PIP3 (activates)
- SHB: level 1 if LCP2 = 1; otherwise 0
   inputs: LCP2 (activates)
- TXK: level 1 if FYN = 1 and LCP2 = 1; otherwise 0
   inputs: FYN (activates), LCP2 (activates)
- MAP4K1: level 1 if LCK_activity = 0 and ZAP70 = 0 and LCP2 = 1 or LCK_activity = 0 and ZAP70 = 1 or LCK_activity = 1; otherwise 0
   inputs: LCK_activity (activates), ZAP70 (activates), LCP2 (activates)
- MAP4K3: level 1 if LCP2 = 1; otherwise 0
   inputs: LCP2 (activates)
- PLCG1_binding: level 1 if GRAP2 = 1 and LCP2 = 1; otherwise 0
   inputs: GRAP2 (activates), LCP2 (activates)
- PTEN: level 1 if FOXO1 = 1 and CREBBP = 1; otherwise 0
   inputs: FOXO1 (activates), CREBBP (activates)
- PI3K: level 1 if CD28 = 0 and CTLA4 = 0 and ICOS = 0 and CBL = 0 and CBLB = 0 and LCP2 = 1 and TXK = 1; level 2 if CD28 = 0 and CTLA4 = 0 and ICOS = 1 and CBL = 0 and CBLB = 0 and LCP2 = 1 and TXK = 1 or CD28 = 0 and CTLA4 = 1 and CBL = 0 and CBLB = 0 and LCP2 = 1 and TXK = 1 or CD28 = 1 and CBL = 0 and CBLB = 0 and LCP2 = 1 and TXK = 1; otherwise 0
   inputs: CD28 (activates), CTLA4 (activates), ICOS (activates), CBL (inhibits), CBLB (inhibits), LCP2 (activates), TXK (activates)
- PIP2: level 1 if PTEN = 0 and PI3K = 0 and PIP2 = 1 and IP3 = 0 or PTEN = 0 and PI3K = 0 and PIP2 = 1 and IP3 = 1 and DAG = 0 or PTEN = 0 and PI3K = 0 and PIP2 = 1 and IP3 = 1 and DAG = 1 and PLCG1 = 0 or PTEN = 0 and PI3K >= 1 and PIP2 = 1 and PIP3 = 0 or PTEN = 0 and PI3K >= 1 and PIP2 = 1 and PIP3 = 1 and PLCG1 = 1 or PTEN = 1 and PI3K = 0 and PIP2 = 0 and PIP3 = 1 or PTEN = 1 and PI3K = 0 and PIP2 = 1 and IP3 = 0 or PTEN = 1 and PI3K = 0 and PIP2 = 1 and IP3 = 1 and DAG = 0 or PTEN = 1 and PI3K = 0 and PIP2 = 1 and IP3 = 1 and DAG = 1 and PIP3 = 0 and PLCG1 = 0 or PTEN = 1 and PI3K = 0 and PIP2 = 1 and IP3 = 1 and DAG = 1 and PIP3 = 1 or PTEN = 1 and PI3K >= 1 and PIP2 = 0 and PIP3 = 1 or PTEN = 1 and PI3K >= 1 and PIP2 = 1; otherwise 0
   inputs: PTEN (activates), PI3K (dual effect), PIP2 (activates), IP3 (inhibits), DAG (inhibits), PIP3 (dual effect), PLCG1 (dual effect)
- IP3: level 1 if PIP2 = 0 and IP3 = 1 or PIP2 = 1 and IP3 = 0 and PLCG1 = 1 or PIP2 = 1 and IP3 = 1; otherwise 0
   inputs: PIP2 (activates), IP3 (activates), PLCG1 (activates)
- DAG: level 1 if PIP2 = 0 and DAG = 1 or PIP2 = 1 and DAG = 0 and PLCG1 = 1 or PIP2 = 1 and DAG = 1; otherwise 0
   inputs: PIP2 (activates), DAG (activates), PLCG1 (activates)
- PIP3: level 1 if INPP5D = 0 and PTEN = 0 and PI3K = 0 and PIP3 = 1 or INPP5D = 0 and PTEN = 0 and PI3K >= 1 and PIP2 = 0 and PIP3 = 1 or INPP5D = 0 and PTEN = 0 and PI3K >= 1 and PIP2 = 1 or INPP5D = 0 and PTEN = 1 and PI3K = 2 and PIP2 = 0 and PIP3 = 1 or INPP5D = 0 and PTEN = 1 and PI3K = 2 and PIP2 = 1; otherwise 0
   inputs: INPP5D (inhibits), PTEN (inhibits), PI3K (activates), PIP2 (activates), PIP3 (activates)
- PDPK1: level 1 if PIP3 = 1; otherwise 0
   inputs: PIP3 (activates)
- AKT1: level 1 if f_PRKDC = 1 and PP2A = 0 and PDPK1 = 1 and mTORC2 = 1; otherwise 0
   inputs: f_PRKDC (activates), PP2A (inhibits), PDPK1 (activates), mTORC2 (activates)
- FOXO1: level 1 if f_14_3_3 = 0 and AKT1 = 0; otherwise 0
   inputs: 14-3-3 (inhibits), AKT1 (inhibits)
- GSK3A: level 1 if AKT1 = 0; otherwise 0
   inputs: AKT1 (inhibits)
- GSK3B: level 1 if AKT1 = 0 and RPS6KA1 = 0; otherwise 0
   inputs: AKT1 (inhibits), RPS6KA1 (inhibits)
- TP53: level 1 if f_MDM2 = 0 or f_MDM2 = 1 and p38 = 1; otherwise 0
   inputs: f_MDM2 (inhibits), p38 (activates)
- CDKN1A: level 1 if AKT1 = 0 and TP53 = 1; otherwise 0
   inputs: AKT1 (inhibits), TP53 (activates)
- CDKN1B: level 1 if f_SMAD3 = 1 and AKT1 = 0 and FOXO1 = 1 and RPS6KA1 = 0; otherwise 0
   inputs: f_SMAD3 (activates), AKT1 (inhibits), FOXO1 (activates), RPS6KA1 (inhibits)
- Quiescence: level 1 if FOXO1 = 1 and CDKN1A = 0 and CDKN1B = 1 or FOXO1 = 1 and CDKN1A = 1; otherwise 0
   inputs: FOXO1 (activates), CDKN1A (activates), CDKN1B (activates)
- PCNA: level 1 if CDKN1A = 0; otherwise 0
   inputs: CDKN1A (inhibits)
- CTNNB1: level 1 if f_Axin1 = 0 and GSK3B = 0; otherwise 0
   inputs: f_Axin1 (inhibits), GSK3B (inhibits)
- CCND1: level 1 if CTNNB1 = 1; otherwise 0
   inputs: CTNNB1 (activates)
- MYC: level 1 if CTNNB1 = 1 and RPS6KA5 = 1; otherwise 0
   inputs: CTNNB1 (activates), RPS6KA5 (activates)
- Proliferation: level 1 if PCNA = 1 and CCND1 = 1 and MYC = 1 and IL2 = 1; otherwise 0
   inputs: PCNA (activates), CCND1 (activates), MYC (activates), IL2 (activates)
- PRKCQ: level 1 if LCK_activity = 1 and CBL = 0 and MAP4K3 = 1 and DAG = 1 and PDPK1 = 1; otherwise 0
   inputs: LCK_activity (activates), CBL (inhibits), MAP4K3 (activates), DAG (activates), PDPK1 (activates)
- CARD11: level 1 if CBLB = 0 and MAP4K1 = 0 and PRKCQ = 1 and FYB = 1 or CBLB = 0 and MAP4K1 = 1 and FYB = 1; otherwise 0
   inputs: CBLB (inhibits), MAP4K1 (activates), PRKCQ (activates), FYB (activates)
- BCL10: level 1 if CARD11 = 1 and CAMK2G = 1; otherwise 0
   inputs: CARD11 (activates), CAMK2G (activates)
- MALT1: level 1 if BCL10 = 1; otherwise 0
   inputs: BCL10 (activates)
- MAP3K7: level 1 if PRKCQ = 1; otherwise 0
   inputs: PRKCQ (activates)
- MAP3K3: level 1 if HRAS = 1; otherwise 0
   inputs: HRAS (activates)
- CHUK: level 1 if MAP3K7 = 0 and MAP3K3 = 1 or MAP3K7 = 1; otherwise 0
   inputs: MAP3K7 (activates), MAP3K3 (activates)
- IKBKG: level 1 if CARD11 = 1 and MALT1 = 1; otherwise 0
   inputs: CARD11 (activates), MALT1 (activates)
- IKBKB: level 1 if MAP3K7 = 0 and MAP3K3 = 1 or MAP3K7 = 1; otherwise 0
   inputs: MAP3K7 (activates), MAP3K3 (activates)
- NFKBIA: level 1 if CHUK = 0 or CHUK = 1 and IKBKG = 0 or CHUK = 1 and IKBKG = 1 and IKBKB = 0; otherwise 0
   inputs: CHUK (inhibits), IKBKG (inhibits), IKBKB (inhibits)
- NF_KB: level 1 if NFKBIA = 0; otherwise 0
   inputs: NFKBIA (inhibits)
- CREBBP: level 1 if NF_KB = 0; otherwise 0
   inputs: NF_KB (inhibits)
- FOXP3: level 1 if f_SMAD3 = 1 and FOXO1 = 1 and NF_KB = 1 and CREBBP = 1 and NFAT_nuc = 1 and CREB1 = 1; otherwise 0
   inputs: f_SMAD3 (activates), FOXO1 (activates), NF_KB (activates), CREBBP (activates), NFAT_nuc (activates), CREB1 (activates)
- CTLA4_output: level 1 if FOXP3 = 1; otherwise 0
   inputs: FOXP3 (activates)
- Treg: level 1 if FOXP3 = 1; otherwise 0
   inputs: FOXP3 (activates)
- BAD: level 1 if AKT1 = 0 and RPS6KA1 = 0; otherwise 0
   inputs: AKT1 (inhibits), RPS6KA1 (inhibits)
- BCL2L1: level 1 if f_BBC3 = 0 and NF_KB = 1 and BAD = 0; otherwise 0
   inputs: f_BBC3 (inhibits), NF_KB (activates), BAD (inhibits)
- VDAC1: level 1 if BCL2L1 = 0; otherwise 0
   inputs: BCL2L1 (inhibits)
- CYCS: level 1 if VDAC1 = 1; otherwise 0
   inputs: VDAC1 (activates)
- Caspase9: level 1 if f_APAF1 = 1 and CYCS = 1; otherwise 0
   inputs: f_APAF1 (activates), CYCS (activates)
- Survival: level 1 if BCL2L1 = 1 and Caspase9 = 0 and IL2 = 1; otherwise 0
   inputs: BCL2L1 (activates), Caspase9 (inhibits), IL2 (activates)
- Apoptosis: level 1 if TIM3 = 0 and Caspase9 = 1 or TIM3 = 1; otherwise 0
   inputs: TIM3 (activates), Caspase9 (activates)
- RPTOR: level 1 if RPS6KA1 = 0; otherwise 0
   inputs: RPS6KA1 (inhibits)
- GYS1: level 1 if GSK3A = 0 and GSK3B = 0; otherwise 0
   inputs: GSK3A (inhibits), GSK3B (inhibits)
- Glycogenesis: level 1 if f_Glucose = 1 and GYS1 = 1; otherwise 0
   inputs: f_Glucose (activates), GYS1 (activates)
- mTORC2: level 1 if f_DEPTOR = 0 and f_RICTOR = 1 and f_MLST8 = 1 and f_MTOR = 1 and RPS6KB1 = 0; otherwise 0
   inputs: f_DEPTOR (inhibits), f_RICTOR (activates), f_MLST8 (activates), f_MTOR (activates), RPS6KB1 (inhibits)
- mTORC1: level 1 if f_DEPTOR = 0 and f_MLST8 = 1 and f_MTOR = 1 and RPTOR = 1 and RHEB = 1; otherwise 0
   inputs: f_DEPTOR (inhibits), f_MLST8 (activates), f_MTOR (activates), RPTOR (activates), RHEB (activates)
- RPS6KA1: level 1 if PDPK1 = 1 and MAPK3 = 0 and MAPK1 = 1 or PDPK1 = 1 and MAPK3 = 1; otherwise 0
   inputs: PDPK1 (activates), MAPK3 (activates), MAPK1 (activates)
- RPS6KB1: level 1 if mTORC1 = 1; otherwise 0
   inputs: mTORC1 (activates)
- TSC1_TSC2: level 1 if AKT1 = 0 and RPS6KA1 = 0; otherwise 0
   inputs: AKT1 (inhibits), RPS6KA1 (inhibits)
- RHEB: level 1 if TSC1_TSC2 = 0; otherwise 0
   inputs: TSC1_TSC2 (inhibits)
- Growth: level 1 if mTORC1 = 1; otherwise 0
   inputs: mTORC1 (activates)
- Triglyceride_synthesis: level 1 if f_Glucose = 1; otherwise 0
   inputs: f_Glucose (activates)
- Protein_synthesis: level 1 if f_Glucose = 1 and RPS6KB1 = 1; otherwise 0
   inputs: f_Glucose (activates), RPS6KB1 (activates)
- NCK1: level 1 if LCP2 = 1 and VAV1 = 1; otherwise 0
   inputs: LCP2 (activates), VAV1 (activates)
- CDC42: level 1 if VAV1 = 1; otherwise 0
   inputs: VAV1 (activates)
- WAS: level 1 if PIP2 = 1 and NCK1 = 1 and CDC42 = 1; otherwise 0
   inputs: PIP2 (activates), NCK1 (activates), CDC42 (activates)
- RAC1: level 1 if VAV1 = 1; otherwise 0
   inputs: VAV1 (activates)
- WAVE_cplx: level 1 if f_NCKAP1L = 0 and f_NCKAP1 = 1 and f_BAIAP2 = 1 and f_CYFIP1 = 1 and f_BRK1 = 1 and f_WASF2 = 1 and f_ABI1 = 0 and f_ABI2 = 1 and PIP3 = 1 and RAC1 = 1 and ABL1 = 1 or f_NCKAP1L = 0 and f_NCKAP1 = 1 and f_BAIAP2 = 1 and f_CYFIP1 = 1 and f_BRK1 = 1 and f_WASF2 = 1 and f_ABI1 = 1 and PIP3 = 1 and RAC1 = 1 and ABL1 = 1 or f_NCKAP1L = 1 and f_BAIAP2 = 1 and f_CYFIP1 = 1 and f_BRK1 = 1 and f_WASF2 = 1 and f_ABI1 = 0 and f_ABI2 = 1 and PIP3 = 1 and RAC1 = 1 and ABL1 = 1 or f_NCKAP1L = 1 and f_BAIAP2 = 1 and f_CYFIP1 = 1 and f_BRK1 = 1 and f_WASF2 = 1 and f_ABI1 = 1 and PIP3 = 1 and RAC1 = 1 and ABL1 = 1; otherwise 0
   inputs: f_NCKAP1L (activates), f_NCKAP1 (activates), f_BAIAP2 (activates), f_CYFIP1 (activates), f_BRK1 (activates), f_WASF2 (activates), f_ABI1 (activates), f_ABI2 (activates), PIP3 (activates), RAC1 (activates), ABL1 (activates)
- ARP2_3: level 1 if f_ACTR2 = 1 and f_ACTR3 = 1 and WAS = 0 and WAVE_cplx = 1 or f_ACTR2 = 1 and f_ACTR3 = 1 and WAS = 1; otherwise 0
   inputs: f_ACTR2 (activates), f_ACTR3 (activates), WAS (activates), WAVE_cplx (activates)
- PAK1: level 1 if CDC42 = 0 and RAC1 = 1 or CDC42 = 1; otherwise 0
   inputs: CDC42 (activates), RAC1 (activates)
- LIMK1: level 1 if PAK1 = 0 and ROCK1 = 1 or PAK1 = 1; otherwise 0
   inputs: PAK1 (activates), ROCK1 (activates)
- CFL1: level 1 if LIMK1 = 0; otherwise 0
   inputs: LIMK1 (inhibits)
- HCLS1: level 1 if ABL1 = 1 and Actin_polymerisation = 1; otherwise 0
   inputs: ABL1 (activates), Actin_polymerisation (activates)
- VAV1: level 1 if CD6 = 0 and PTPN22 = 0 and CBL = 0 and CBLB = 0 and ZAP70 = 0 and LCP2 = 0 and ITK = 1 and PIP3 = 1 and HCLS1 = 0 and SH3BP2 = 1 or CD6 = 0 and PTPN22 = 0 and CBL = 0 and CBLB = 0 and ZAP70 = 0 and LCP2 = 0 and ITK = 1 and PIP3 = 1 and HCLS1 = 1 or CD6 = 0 and PTPN22 = 0 and CBL = 0 and CBLB = 0 and ZAP70 = 0 and LCP2 = 1 and ITK = 1 and PIP3 = 1 or CD6 = 0 and PTPN22 = 0 and CBL = 0 and CBLB = 0 and ZAP70 = 1 and LCP2 = 0 and PIP3 = 1 and HCLS1 = 0 and SH3BP2 = 1 or CD6 = 0 and PTPN22 = 0 and CBL = 0 and CBLB = 0 and ZAP70 = 1 and LCP2 = 0 and PIP3 = 1 and HCLS1 = 1 or CD6 = 0 and PTPN22 = 0 and CBL = 0 and CBLB = 0 and ZAP70 = 1 and LCP2 = 1 and PIP3 = 1 or CD6 = 1 and PTPN22 = 0 and CBL = 0 and CBLB = 0 and ZAP70 = 0 and ITK = 1 and PIP3 = 1 or CD6 = 1 and PTPN22 = 0 and CBL = 0 and CBLB = 0 and ZAP70 = 1 and PIP3 = 1; otherwise 0
   inputs: CD6 (activates), PTPN22 (inhibits), CBL (inhibits), CBLB (inhibits), ZAP70 (activates), LCP2 (activates), ITK (activates), PIP3 (activates), HCLS1 (activates), SH3BP2 (activates)
- SH3BP2: level 1 if PTPN6 = 0 and ZAP70 = 1 and LAT = 1; otherwise 0
   inputs: PTPN6 (inhibits), ZAP70 (activates), LAT (activates)
- ABL1: level 1 if f_PRDX1 = 0 and LCK_activity = 0 and FYN = 1 or f_PRDX1 = 0 and LCK_activity = 1; otherwise 0
   inputs: f_PRDX1 (inhibits), LCK_activity (activates), FYN (activates)
- Actin_polymerisation: level 1 if ARP2_3 = 1 and CFL1 = 0 or ARP2_3 = 1 and CFL1 = 1 and HCLS1 = 1; otherwise 0
   inputs: ARP2_3 (activates), CFL1 (inhibits), HCLS1 (activates)
- RHOA: level 1 if VAV1 = 1; otherwise 0
   inputs: VAV1 (activates)
- ROCK1: level 1 if RHOA = 1; otherwise 0
   inputs: RHOA (activates)
- MLCP: level 1 if ROCK1 = 0; otherwise 0
   inputs: ROCK1 (inhibits)
- Actin_contraction_migration: level 1 if Actin_polymerisation = 1 and MLCP = 0; otherwise 0
   inputs: Actin_polymerisation (activates), MLCP (inhibits)
- FYB: level 1 if LCP2 = 1; otherwise 0
   inputs: LCP2 (activates)
- Adhesion_Integrin: level 1 if FYB = 1; otherwise 0
   inputs: FYB (activates)
- IP3R1: level 1 if IP3 = 1; otherwise 0
   inputs: IP3 (activates)
- Calcium_ER: level 1 if IP3R1 = 0 and Calcium_ER = 0 and SERCA = 1 or IP3R1 = 0 and Calcium_ER = 1; otherwise 0
   inputs: IP3R1 (inhibits), Calcium_ER (activates), SERCA (activates)
- Calcium_cyt: level 1 if IP3R1 = 0 and Calcium_cyt = 1 and SERCA = 0 and ORAI1 = 0 and PMCA = 0 or IP3R1 = 1 and Calcium_cyt <= 1 and SERCA = 0 and ORAI1 = 0 and PMCA = 0 or IP3R1 = 1 and Calcium_cyt <= 1 and SERCA = 1 and ORAI1 = 0 and PMCA = 0; level 2 if IP3R1 = 0 and Calcium_cyt = 0 and SERCA = 0 and ORAI1 = 1 or IP3R1 = 0 and Calcium_cyt = 0 and SERCA = 1 and ORAI1 = 1 and PMCA = 0 or IP3R1 = 0 and Calcium_cyt = 1 and SERCA = 0 and ORAI1 = 1 or IP3R1 = 0 and Calcium_cyt = 1 and SERCA = 1 and ORAI1 = 1 and PMCA = 0 or IP3R1 = 0 and Calcium_cyt = 2 and SERCA = 0 and ORAI1 = 0 and PMCA = 0 or IP3R1 = 0 and Calcium_cyt = 2 and SERCA = 0 and ORAI1 = 1 or IP3R1 = 0 and Calcium_cyt = 2 and SERCA = 1 and PMCA = 0 or IP3R1 = 1 and Calcium_cyt <= 1 and SERCA = 0 and ORAI1 = 1 or IP3R1 = 1 and Calcium_cyt <= 1 and SERCA = 1 and ORAI1 = 1 and PMCA = 0 or IP3R1 = 1 and Calcium_cyt = 2 and SERCA = 0 and ORAI1 = 0 and PMCA = 0 or IP3R1 = 1 and Calcium_cyt = 2 and SERCA = 0 and ORAI1 = 1 or IP3R1 = 1 and Calcium_cyt = 2 and SERCA = 1 and PMCA = 0; otherwise 0
   inputs: IP3R1 (activates), Calcium_cyt (activates), SERCA (inhibits), ORAI1 (activates), PMCA (inhibits)
- SERCA: level 1 if Calcium_ER = 0 and Calcium_cyt >= 1; otherwise 0
   inputs: Calcium_ER (inhibits), Calcium_cyt (activates)
- STIM1: level 1 if Calcium_ER = 0; otherwise 0
   inputs: Calcium_ER (inhibits)
- ORAI1: level 1 if f_CRACR2A = 1 and f_ROS = 0 and WAVE_cplx = 1 and Calcium_cyt <= 1 and STIM1 = 1 or f_CRACR2A = 1 and f_ROS = 0 and WAVE_cplx = 1 and Calcium_cyt = 2 and STIM1 = 1 and Mitochondria = 1; otherwise 0
   inputs: f_CRACR2A (activates), f_ROS (inhibits), WAVE_cplx (activates), Calcium_cyt (inhibits), STIM1 (activates), Mitochondria (activates)
- PMCA: level 1 if Calcium_cyt >= 1 and Mitochondria = 0; otherwise 0
   inputs: Calcium_cyt (activates), Mitochondria (inhibits)
- Mitochondria: level 1 if ZAP70 = 1 and Calcium_cyt >= 1; otherwise 0
   inputs: ZAP70 (activates), Calcium_cyt (activates)
- Calmodulin: level 1 if Calcium_cyt = 2; otherwise 0
   inputs: Calcium_cyt (activates)
- Calcineurin: level 1 if f_RCAN1 = 0 and f_CABIN1 = 0 and Calmodulin = 1; otherwise 0
   inputs: f_RCAN1 (inhibits), f_CABIN1 (inhibits), Calmodulin (activates)
- CAMK4: level 1 if Calmodulin = 1; otherwise 0
   inputs: Calmodulin (activates)
- CAMK2G: level 1 if Calmodulin = 0 and CAMK2G = 1 or Calmodulin = 1; otherwise 0
   inputs: Calmodulin (activates), CAMK2G (activates)
- NFAT_nuc: level 1 if GSK3B = 0 and Calcineurin = 1; otherwise 0
   inputs: GSK3B (inhibits), Calcineurin (activates)
- PDCD1_output: level 1 if NFAT_nuc = 1; otherwise 0
   inputs: NFAT_nuc (activates)
- DGKA: level 1 if FOXO1 = 1 and NFAT_nuc = 1; otherwise 0
   inputs: FOXO1 (activates), NFAT_nuc (activates)
- Anergy: level 1 if NFAT_nuc = 1 and DGKA = 1 and FOS = 0 and JUN = 0; otherwise 0
   inputs: NFAT_nuc (activates), DGKA (activates), FOS (inhibits), JUN (inhibits)
- RASGRP1: level 1 if DAG = 1 and Calcium_cyt >= 1; otherwise 0
   inputs: DAG (activates), Calcium_cyt (activates)
- HRAS: level 1 if SOS = 1 and RASGRP1 = 1; otherwise 0
   inputs: SOS (activates), RASGRP1 (activates)
- RAF1: level 1 if CTLA4 = 0 and HRAS = 1; otherwise 0
   inputs: CTLA4 (inhibits), HRAS (activates)
- MAP2K1: level 1 if RAF1 = 1; otherwise 0
   inputs: RAF1 (activates)
- MAPK3: level 1 if f_DUSP4 = 0 and DUSP5 = 0 and f_DUSP6 = 0 and f_DUSP22 = 0 and MAP2K1 = 1 and DUSP1 = 0; otherwise 0
   inputs: f_DUSP4 (inhibits), DUSP5 (inhibits), f_DUSP6 (inhibits), f_DUSP22 (inhibits), MAP2K1 (activates), DUSP1 (inhibits)
- MAPK1: level 1 if f_DUSP4 = 0 and DUSP5 = 0 and f_DUSP6 = 0 and f_DUSP22 = 0 and MAP2K1 = 1 and DUSP1 = 0; otherwise 0
   inputs: f_DUSP4 (inhibits), DUSP5 (inhibits), f_DUSP6 (inhibits), f_DUSP22 (inhibits), MAP2K1 (activates), DUSP1 (inhibits)
- ELK1: level 1 if MAPK3 = 0 and MAPK1 = 0 and JNK = 0 and p38 = 1 or MAPK3 = 0 and MAPK1 = 0 and JNK = 1 or MAPK3 = 0 and MAPK1 = 1 or MAPK3 = 1; otherwise 0
   inputs: MAPK3 (activates), MAPK1 (activates), JNK (activates), p38 (activates)
- FOS: level 1 if ELK1 = 1 and CREB1 = 1; otherwise 0
   inputs: ELK1 (activates), CREB1 (activates)
- MAP3K1: level 1 if MAP4K1 = 0 and CDC42 = 0 and RAC1 = 1 and HRAS = 1 or MAP4K1 = 0 and CDC42 = 1 and HRAS = 1 or MAP4K1 = 1 and HRAS = 1; otherwise 0
   inputs: MAP4K1 (activates), CDC42 (activates), RAC1 (activates), HRAS (activates)
- MAP3K11: level 1 if MAP4K1 = 1; otherwise 0
   inputs: MAP4K1 (activates)
- MAP2K4: level 1 if MAP3K7 = 0 and MAP3K3 = 0 and PAK1 = 1 and MAP3K1 = 1 or MAP3K7 = 0 and MAP3K3 = 1 and PAK1 = 1 or MAP3K7 = 1 and PAK1 = 1; otherwise 0
   inputs: MAP3K7 (activates), MAP3K3 (activates), PAK1 (activates), MAP3K1 (activates)
- MAP2K7: level 1 if MAP3K7 = 0 and MAP3K3 = 0 and PAK1 = 1 and MAP3K1 = 1 or MAP3K7 = 0 and MAP3K3 = 1 and PAK1 = 1 or MAP3K7 = 1 and PAK1 = 1; otherwise 0
   inputs: MAP3K7 (activates), MAP3K3 (activates), PAK1 (activates), MAP3K1 (activates)
- JNK: level 1 if f_DUSP2 = 0 and MAP2K4 = 0 and MAP2K7 = 1 and DUSP1 = 0 or f_DUSP2 = 0 and MAP2K4 = 1 and DUSP1 = 0; otherwise 0
   inputs: f_DUSP2 (inhibits), MAP2K4 (activates), MAP2K7 (activates), DUSP1 (inhibits)
- JUN: level 1 if GSK3B = 0 and JNK = 1; otherwise 0
   inputs: GSK3B (inhibits), JNK (activates)
- GADD45A: level 1 if TP53 = 1; otherwise 0
   inputs: TP53 (activates)
- ATF2: level 1 if JNK = 1 and p38 = 1; otherwise 0
   inputs: JNK (activates), p38 (activates)
- p38: level 1 if MAP2K6 = 0 and f_DUSP10 = 0 and ZAP70 = 1 and GADD45A = 0 and DUSP1 = 0 or MAP2K6 = 1 and f_DUSP10 = 0 and DUSP1 = 0; otherwise 0
   inputs: MAP2K6 (activates), f_DUSP10 (inhibits), ZAP70 (activates), GADD45A (inhibits), DUSP1 (inhibits)
- RPS6KA4: level 1 if MAPK3 = 0 and MAPK1 = 0 and p38 = 1 or MAPK3 = 0 and MAPK1 = 1 or MAPK3 = 1; otherwise 0
   inputs: MAPK3 (activates), MAPK1 (activates), p38 (activates)
- RPS6KA5: level 1 if MAPK3 = 0 and MAPK1 = 0 and p38 = 1 or MAPK3 = 0 and MAPK1 = 1 or MAPK3 = 1; otherwise 0
   inputs: MAPK3 (activates), MAPK1 (activates), p38 (activates)
- CREB1: level 1 if PKA = 0 and PRKCQ = 1 and CAMK4 = 1 and RPS6KA4 = 0 and RPS6KA5 = 1 or PKA = 0 and PRKCQ = 1 and CAMK4 = 1 and RPS6KA4 = 1 or PKA = 1; otherwise 0
   inputs: PKA (activates), PRKCQ (activates), CAMK4 (activates), RPS6KA4 (activates), RPS6KA5 (activates)
- DUSP1: level 1 if CREBBP = 1 and CREB1 = 1; otherwise 0
   inputs: CREBBP (activates), CREB1 (activates)
- IL2: level 1 if NF_KB = 1 and NFAT_nuc = 1 and FOS = 1 and JUN = 1; otherwise 0
   inputs: NF_KB (activates), NFAT_nuc (activates), FOS (activates), JUN (activates)
- Differentiation: level 1 if IL2 = 1; otherwise 0
   inputs: IL2 (activates)
- Th2: otherwise 0
- PLCG1: level 1 if CBL = 0 and CBLB = 0 and ZAP70 = 0 and ITK = 0 and TXK = 1 and PLCG1_binding = 1 or CBL = 0 and CBLB = 0 and ZAP70 = 0 and ITK = 1 and PLCG1_binding = 1 or CBL = 0 and CBLB = 0 and ZAP70 = 1 and PLCG1_binding = 1; otherwise 0
   inputs: CBL (inhibits), CBLB (inhibits), ZAP70 (activates), ITK (activates), TXK (activates), PLCG1_binding (activates)

This is source.multivalued (SBML model, repository sybila/biodivine-boolean-models).



Nodes starting with "i_" are input nodes and serve to compute stable states. Nodes starting with "f_" are fixed values and should be reduced as they are not important in a first time for the stable states computation.
########## Quality check:
- If there is no input except LCK, it auto-phosphorylates uniquely on Y394: pY394LCK becomes active.
- LCK phosphorylated on any site is stable, even if Y394 always gets auto-phosphorylated.
- If CSK is active and then turned off (LCK on, no negative effect on pY505LCK), there are two stable states where pY505LCK is on and off in the same simulation, depending on whether CSK had time or not to have an effect on pY505LCK before its de-activation.
########## Observations
- LCK/PTPN6/ERK1 feedbacks: the only way to have multistability compatible with an incoherent feedforward loop is by rendering activated PTPN6 insensitive to the consequence of LCK inactivation (add a positive feedback loop on PTPN6).
- At resting steady state, if the simulation starts with non-null Calcium_cyt, it stays because mitochondria is set to 1. Mitochondria should be depending on the cytoskeleton remodelling in one way or another to avoid that. And so should be INF2.
########## Open questions
- Merge TCRalphabeta and pTCR? This will create additional cycles (thus multistability) in the proximal signalling module with PTPN22, LCKactivity,...
- Need to read and include Davidson, D., Zhong, M. C., Pandolfi, P. P., Bolland, S., Xavier, R. J., Seed, B., Li, X., Gu, H. and Veillette, A. (2016) ‘The Csk-Associated Adaptor PAG Inhibits Effector T Cell Activation in Cooperation with Phosphatase PTPN22 and Dok Adaptors’, Cell Reports, 17(10), pp. 2776–2788. doi: 10.1016/j.celrep.2016.11.035. Especially, check when/how is PTPN22 active on relatively to LCK and LIME1.
########## LCK module
Answered questions: * Is it possible to have pS59 phosphorylation without prior pY394 ? Yes. * Does pS59 on SH2 domain of LCK disrupt binding of: - PTPN6? Yes, see PMID:12577055. - PTPN22? Unknown. - PTPRC? Unknown. * In a LCK/LIME1/CSK complex, can other phosphatases act on LCK? - CSK and LCK bind LIME1 through their SH2 domains (PMID:23931554). - PTPN22 binds CSK on its SH3 domain (PMID:23931554). So, a priori, yes? But this hypothesis conpletely dirsupts the model! - PTPN6 binds LCK on its SH2 domain (PMID:23931554) (and is disrupted by S59 phosphorylation). So, no, PTPN6 binding would be prevented by in-place LIME1 binding. - PTPRC binds the SH2 domain of LCK (PMID:23931554) (and is physically excluded from micro-clusters formed after TCR triggering (PMID:23931554)). So, no.
########## CD28 co-stimulation
If no co-stimulation, PP2A is still active because still bound to CD28. Does PP2A have an effect on ZAP70? If yes, how is it possible that NFAT (and DGKA) becomes active if the signal is stopped at ZAP70 activation step?
########## Calcium module
Following TCR engagement: - Calcium influx happens whithin seconds (PMID:23860253) - Cytoskeleton needs elevated calcium for actin rearrangements (PMID:23860253) and vice-versa.
See calcium module sub-model.
########## Apoptosis
APAF1 is an input. How do we decide when it becomes activated? Same question for BBC3. (part 3 of 3)